MNXR138151: Tungsten bispterin cofactor synthase

Reaction: adenylyl-molybdopterin + Tungsten binding cofactor = Tungsten bispterin cofactor + AMP + Cu(2+)
Not balanced or not checked.

The same reaction in each source database:
- BiGG BWCOS (Tungsten bispterin cofactor synthase): AMP C10H12N5O7P + Tungsten bispterin cofactor + Copper = Adenylated molybdopterin + Tungsten binding cofactor
